baruol biosynthesis

Organisms with evidence: Arabidopsis thaliana
Source: PlantCyc 17.0

Identifier: PWY-6008
Pathway class: Triterpenoid Biosynthesis
Linked pathways: (3S)-2,3-epoxy-2,3-dihydrosqualene -> epoxysqualene biosynthesis
Expected taxonomic range: Embryophyta
References: PMID 17705488

Summary:
Triterpene compounds are plant secondary metabolites that are often involved in plant defense and may also have beneficial effects when ingested by humans. They arise from numerous different cyclizations of 2,3-oxidosqualene catalyzed by various oxidosqualene cyclases (OSCs) [PMID 16581287, 17446857, 10536024]. Attempts to determine the functional specificity of members of the OSC family of enzymes in Arabidopsis led to the discovery that BARS1 produces baruol, when expressed in yeast or examined in vitro [PMID 17705488]. This compound has not yet been isolated from Arabidopsis, but it has been found in a specimen of the Maytenus blepharodes Lundell tree, collected in Panama. The identification of baruol in Arabidopsis should help to confirm the presence of this biosynthetic pathway and further characterization of BARS1 should clarify its biological importance. This enzyme also produces 22 minor triterpenes with quite different structures when it is analyzed in a heterologous system [PMID 17705488]. So, further work will also help to elucidate whether these products are generated in Arabidopsis and, if so, what role they play in plant survival.

Reaction steps:
1. (3S)-2,3-epoxy-2,3-dihydrosqualene => baruol (EC 5.4.99.57; RXN-9685)
   enzyme: baruol synthase [Arabidopsis thaliana], encoded by BARS1 (AT4G15370); evidence: PMID 11247608, 17705488. Note: Bauruol synthase is a member of the oxidosqualene cyclase (OSC) family of enzymes. Although it was originally named PEN2 based on sequence similarity to pentacyclic triterpene synthases, this enzyme catalyzes the formation of a tetracyclic terpene when it is expressed in yeast or tested in vitro. In these conditions, this enzyme can also produce 22 minor products. The second most abundant product is columbiol, another tetracyclic triterpene that is similar to baruol. But, BARS1 can also produce a large number of compounds with very different carbon skeletons that may contain 1,3, 4, or 5 rings. BARS1 catalyzes the deprotonation of 14 different sites within the triterpene skeleton, and creates the diverse set of compounds through aborted cyclizations, rearrangements, Grob fragmentation, and other mechanisms. The vast array of products produced by this single enzyme pose a challenge to the prevailing notions about the mechanisms used by oxidosqualene cyclases to achieve accuracy.

Genes (1): BARS1
